TRAF3: innate immunity interactions
Curated in InnateDB. Organism: Homo sapiens.

BIRC2 interacts with TRAF3 (physical association). coimmunoprecipitation, epithelial cell, embryonic kidney cell line, PMID 20097753; affinity chromatography technology, PMID 20097753; affinity chromatography technology, PMID 23524849
BIRC3 interacts with TRAF3 (physical association). coimmunoprecipitation, epithelial cell, embryonic kidney cell line, PMID 20097753; affinity chromatography technology, PMID 20097753; affinity chromatography technology, PMID 23524849
Complex of 10 interactors (physical association). anti tag coimmunoprecipitation, epithelial cell, embryonic kidney cell line, PMID 21903422
Complex of 12 interactors (physical association). anti tag coimmunoprecipitation, epithelial cell, embryonic kidney cell line, PMID 21903422
Complex of 14 interactors (physical association). anti tag coimmunoprecipitation, epithelial cell, embryonic kidney cell line, PMID 22792062
Complex of 3 interactors (physical association). anti bait coimmunoprecipitation, lymphocyte, B-lymphoblastoid cell line, PMID 15485634
Complex of 3 interactors (physical association). anti tag coimmunoprecipitation, epithelial cell, cervical cancer cell line, PMID 22792062
Complex of 3 interactors (physical association). anti tag coimmunoprecipitation, epithelial cell, embryonic kidney cell line, PMID 20174559
Complex of 3 interactors (physical association). anti tag coimmunoprecipitation, epithelial cell, embryonic kidney cell line, PMID 21903422
Complex of 3 interactors (physical association). fluorescent resonance energy transfer, epithelial cell, cervical cancer cell line, PMID 15383523
Complex of 3 interactors (physical association). pull down, epithelial cell, ovary, PMID 9718306
Complex of 3 interactors (ubiquitination reaction; TRAF3 as enzyme, TRAF3 as enzyme target, UBE2D1 as enzyme). enzymatic study, PMID 19854139
Complex of 4 interactors (physical association). anti bait coimmunoprecipitation, epithelial cell, embryonic kidney cell line, PMID 28011935
Complex of 4 interactors (physical association). anti bait coimmunoprecipitation, hepatocyte, hepatoma cell line, PMID 21844353; anti bait coimmunoprecipitation, epithelial cell of lung, lung adenocarcinoma cell line, PMID 21200404
Complex of 4 interactors (physical association). anti bait coimmunoprecipitation, lymphocyte, B-lymphoblastoid cell line, PMID 15485634
Complex of 4 interactors (physical association). anti tag coimmunoprecipitation, epithelial cell, cervical cancer cell line, PMID 22792062
Complex of 5 interactors (physical association). anti tag coimmunoprecipitation, epithelial cell, embryonic kidney cell line, PMID 17277779
Complex of 5 interactors (physical association). anti tag coimmunoprecipitation, epithelial cell, embryonic kidney cell line, PMID 21903422
Complex of 6 interactors (physical association). anti tag coimmunoprecipitation, epithelial cell, embryonic kidney cell line, PMID 21903422
Complex of 6 interactors (physical association). anti tag coimmunoprecipitation, monocyte, histiocytic lymphoma cell, PMID 12571250
Complex of 7 interactors (physical association). anti tag coimmunoprecipitation, epithelial cell, embryonic kidney cell line, PMID 21903422
Complex of 8 interactors (physical association). anti tag coimmunoprecipitation, epithelial cell, embryonic kidney cell line, PMID 21903422
IKBKE physically interacts with TRAF3 (physical interaction). coimmunoprecipitation, kidney cell line, PMID 16306936
IKBKG interacts with TRAF3 (physical association). pull down, PMID 19854139; affinity chromatography technology, PMID 22901541
LTBR interacts with TRAF3 (physical association). pull down, embryonic kidney cell line, PMID 14517219; anti tag coimmunoprecipitation, epithelial cell, colonic adenocarcinoma cell line, PMID 10753918; coimmunoprecipitation, epithelial cell, cervical cancer cell line, PMID 15743811; anti tag coimmunoprecipitation, embryonic kidney cell line, PMID 12571250; coimmunoprecipitation, PMID 9122217; affinity chromatography technology, PMID 9122217; affinity chromatography technology, PMID 9388227; affinity chromatography technology, PMID 20348096
MAVS interacts with TRAF3 (physical association). anti tag coimmunoprecipitation, kidney cell line, PMID 18818105; anti tag coimmunoprecipitation, kidney cell line, PMID 19193783; two hybrid, PMID 19193783; anti tag coimmunoprecipitation, kidney cell line, PMID 19546225; anti bait coimmunoprecipitation, epithelial cell of lung, lung adenocarcinoma cell line, PMID 19893624; affinity chromatography technology, PMID 19893624; affinity chromatography technology, PMID 22022264; anti bait coimmunoprecipitation, PMID 20080758; anti tag coimmunoprecipitation, epithelial cell, embryonic kidney cell line, PMID 22844514; anti tag coimmunoprecipitation, epithelial cell, cervical cancer cell line, PMID 22792062; affinity chromatography technology, PMID 21200404; affinity chromatography technology, PMID 16858409; affinity chromatography technology, PMID 22908223; affinity chromatography technology, PMID 19419966; affinity chromatography technology, PMID 22079989; affinity chromatography technology, PMID 22792062; anti tag coimmunoprecipitation, epithelial cell, embryonic kidney cell line, PMID 21200404; affinity chromatography technology, PMID 22901541; affinity chromatography technology, PMID 24622840; affinity chromatography technology, PMID 23545497
NMRAL1 interacts with TRAF3 (physical association). anti tag coimmunoprecipitation, epithelial cell, embryonic kidney cell line, PMID 24763515; affinity chromatography technology, PMID 24763515
RIPK4 physically interacts with TRAF3 (physical interaction; RIPK4 as enzyme). anti tag coimmunoprecipitation, kidney cell line, PMID 12446564
RNF216 interacts with TRAF3 (physical association). anti tag coimmunoprecipitation, embryonic kidney cell line, PMID 19893624; anti bait coimmunoprecipitation, epithelial cell of lung, lung adenocarcinoma cell line, PMID 19893624; affinity chromatography technology, PMID 19893624
SEC16A interacts with TRAF3 (physical association). anti tag coimmunoprecipitation, epithelial cell, embryonic kidney cell line, PMID 22792062; affinity chromatography technology, PMID 22792062
TBK1 interacts with TRAF3 (physical association). pull down, epithelial cell, embryonic kidney cell line, PMID 20174559; coimmunoprecipitation, epithelial cell, colorectal adenocarcinoma cell line, PMID 20389019; affinity chromatography technology, PMID 17991829; affinity chromatography technology, PMID 20174559; affinity chromatography technology, PMID 22908223; affinity chromatography technology, PMID 22330071; affinity chromatography technology, PMID 22079989; affinity chromatography technology, PMID 22792062; affinity chromatography technology, PMID 23308279; coimmunoprecipitation, epithelial cell, embryonic kidney cell line, PMID 23986588; affinity chromatography technology, PMID 23717208; affinity chromatography technology, PMID 24622840
TICAM1 physically interacts with TRAF3 (physical interaction). anti tag coimmunoprecipitation, kidney cell line, PMID 16306936; anti tag coimmunoprecipitation, kidney cell line, PMID 17327220
TNFRSF13C physically interacts with TRAF3 (physical interaction). anti tag coimmunoprecipitation, epithelial cell, kidney cell line, PMID 12471121; gst pull down, epithelial cell, kidney cell line, PMID 15585864
TRAF1 interacts with TRAF3 (physical association). anti tag coimmunoprecipitation, epithelial cell, ovary, PMID 9718306; affinity chromatography technology, PMID 9718306
TRAF3 interacts with CD40 (physical association). coimmunoprecipitation, blood vessel endothelial cell, saphenous vein, PMID 17332487; pull down, epithelial cell, ovary, PMID 9718306; pull down, B cell, B-lymphoblastoid cell line, PMID 9133417; pull down, PMID 10318845; affinity chromatography technology, PMID 7527023; affinity chromatography technology, PMID 16260598; affinity chromatography technology, PMID 9718306; affinity chromatography technology, PMID 17878343; affinity chromatography technology, PMID 12220533; affinity chromatography technology, PMID 10352240; affinity chromatography technology, PMID 21041727; affinity chromatography technology, PMID 19667091; affinity chromatography technology, PMID 9168896; affinity chromatography technology, PMID 12637493; affinity chromatography technology, PMID 11562359; biochemical, PMID 10428814
TRAF3 interacts with IFIT3 (physical association). anti tag coimmunoprecipitation, epithelial cell, embryonic kidney cell line, PMID 21813773
TRAF3 interacts with IKBKE (physical association). affinity chromatography technology, PMID 22079989; affinity chromatography technology, PMID 23308279; anti tag coimmunoprecipitation, epithelial cell, embryonic kidney cell line, PMID 24763515; affinity chromatography technology, PMID 24763515
TRAF3 interacts with NLRX1 (physical association). anti tag coimmunoprecipitation, epithelial cell, embryonic kidney cell line, PMID 21703539; affinity chromatography technology, PMID 21703539
TRAF3 interacts with OPTN (physical association). pull down, epithelial cell, embryonic kidney cell line, PMID 20174559; affinity chromatography technology, PMID 20174559
TRAF3 interacts with RIPK2 (physical association). anti tag coimmunoprecipitation, epithelial cell, embryonic kidney cell line, PMID 20389019; coimmunoprecipitation, epithelial cell, colorectal adenocarcinoma cell line, PMID 20389019; two hybrid, PMID 23333941; anti tag coimmunoprecipitation, PMID 23333941; anti bait coimmunoprecipitation, PMID 23333941; affinity chromatography technology, PMID 23333941
TRAF3 interacts with TANK (physical association). tandem affinity purification, PMID 14743216; anti tag coimmunoprecipitation, kidney cell line, PMID 17823124; affinity chromatography technology, PMID 17823124; affinity chromatography technology, PMID 14743216; affinity chromatography technology, PMID 21903422; affinity chromatography technology, PMID 22079989
TRAF3 interacts with TICAM1 (physical association). anti tag coimmunoprecipitation, kidney cell line, PMID 18450748; anti tag coimmunoprecipitation, epithelial cell, embryonic kidney cell line, PMID 20418377; affinity chromatography technology, PMID 14982987; affinity chromatography technology, PMID 24577058
TRAF3 interacts with TMEM173 (physical association). anti tag coimmunoprecipitation, kidney cell line, PMID 18818105; affinity chromatography technology, PMID 24622840
TRAF3 interacts with TRAF6 (physical association). anti tag coimmunoprecipitation, epithelial cell, ovary, PMID 9718306
TRAF3 interacts with TRIM23 (physical association). anti tag coimmunoprecipitation, epithelial cell, embryonic kidney cell line, PMID 20724660
TRAF3 physically interacts with ALPL (physical interaction). anti tag coimmunoprecipitation, kidney cell line, PMID 15208311
TRAF3 physically interacts with CD40 (physical interaction). coimmunoprecipitation, epithelial cell, mammary gland, PMID 12637493; affinity chromatography technology, fibroblast, kidney cell line, PMID 9168896; pull down, PMID 7527023; two hybrid, PMID 7527023; pull down, PMID 9384571; pull down, PMID 9990007; coimmunoprecipitation, PMID 10352240; pull down, PMID 7859281; pull down, PMID 7530216; two hybrid, PMID 7530216; two hybrid, PMID 7533327; pull down, PMID 14517219; pull down, PMID 24260396
TRAF3 physically interacts with CYLD (physical interaction). anti tag coimmunoprecipitation, kidney cell line, PMID 18467330
TRAF3 physically interacts with DIABLO (physical interaction). two hybrid, PMID 17277885; anti tag coimmunoprecipitation, liver cancer cell, PMID 17277885; gst pull down, PMID 17277885
TRAF3 physically interacts with IRAK1 (physical interaction). anti tag coimmunoprecipitation, kidney cell line, PMID 16306936
TRAF3 physically interacts with LTBR (physical interaction). anti tag coimmunoprecipitation, kidney cell line, PMID 9388227; pull down, PMID 9162022; coimmunoprecipitation, PMID 12571250; pull down, PMID 7859281; pull down, PMID 9388227; pull down, PMID 14517219
TRAF3 physically interacts with MAP3K14 (physical interaction). anti tag coimmunoprecipitation, kidney cell line, PMID 15084608; pull down, PMID 11278268; two hybrid, PMID 15208311; pull down, PMID 15084608; coimmunoprecipitation, PMID 9275204
TRAF3 physically interacts with MAVS (physical interaction). anti tag coimmunoprecipitation, kidney cell line, PMID 18207245; pull down, PMID 16858409
TRAF3 physically interacts with OTUD5 (physical interaction). coimmunoprecipitation, kidney cell line, PMID 17991829; anti tag coimmunoprecipitation, kidney cell line, PMID 17991829
TRAF3 physically interacts with SRC (physical interaction). anti tag coimmunoprecipitation, kidney cell line, PMID 10635328
TRAF3 physically interacts with TBC1D27 (physical interaction). anti tag coimmunoprecipitation, B cell, B-lymphoblastoid cell line, PMID 12471121
TRAF3 physically interacts with TBK1 (physical interaction). coimmunoprecipitation, kidney cell line, PMID 16306936
TRAF3 physically interacts with TNFRSF18 (physical interaction). two hybrid, PMID 15944293
TRAF3 physically interacts with TNFRSF4 (physical interaction). anti tag coimmunoprecipitation, kidney cell line, PMID 9488716; anti tag coimmunoprecipitation, kidney cell line, PMID 15941918
TRAF3 physically interacts with TNFRSF8 (physical interaction). gst pull down, fibroblast, kidney cell line, PMID 9168896; two hybrid, PMID 8662842; gst pull down, PMID 8662842
TRAF3 physically interacts with TNFRSF9 (physical interaction). anti tag coimmunoprecipitation, kidney cell line, PMID 15941918; pull down, PMID 9464265
TRAF3 physically interacts with TRADD (physical interaction). anti tag coimmunoprecipitation, kidney cell line, PMID 18439848
TRAF3 physically interacts with TRAF2 (physical interaction). fluorescent resonance energy transfer, epithelial cell, cervical cancer cell line, PMID 15383523; coimmunoprecipitation, B cell, Burkitt lymphoma cell line, PMID 15383523; anti tag coimmunoprecipitation, epithelial cell, ovary, PMID 9718306
TRAF3 physically interacts with TRAF3 (physical interaction). coimmunoprecipitation, kidney cell line, PMID 9388227; fluorescent resonance energy transfer, epithelial cell, cervical cancer cell line, PMID 15383523; anti tag coimmunoprecipitation, epithelial cell, ovary, PMID 9718306; two hybrid, PMID 10781837; two hybrid, PMID 7533327
TRAF3 physically interacts with Tank (physical interaction). pull down, epithelial cell, kidney, PMID 14517219
TRAF3 physically interacts with Tnfrsf12a (physical interaction). two hybrid, PMID 12529173
TRAF3 physically interacts with Traip (physical interaction). pull down, kidney cell line, PMID 17544371
TRAF5 physically interacts with TRAF3 (physical interaction). fluorescent resonance energy transfer, epithelial cell, cervical cancer cell line, PMID 15383523; anti tag coimmunoprecipitation, epithelial cell, ovary, PMID 9718306; two hybrid, PMID 20161788
TRIM14 interacts with TRAF3 (physical association). anti tag coimmunoprecipitation, epithelial cell, embryonic kidney cell line, PMID 24379373
USO1 interacts with TRAF3 (physical association). anti tag coimmunoprecipitation, epithelial cell, embryonic kidney cell line, PMID 21903422; affinity chromatography technology, PMID 21903422; anti tag coimmunoprecipitation, epithelial cell, embryonic kidney cell line, PMID 22792062; affinity chromatography technology, PMID 22792062
WDR5 interacts with TRAF3 (physical association). coimmunoprecipitation, epithelial cell, embryonic kidney cell line, PMID 20080758; affinity chromatography technology, PMID 20080758; anti tag coimmunoprecipitation, PMID 20080758